EC 6.6.1.1: magnesium chelatase (BRENDA) (part 1 of 3)
Reaction: ATP + protoporphyrin IX + Mg2+ + H2O = ADP + phosphate + Mg-protoporphyrin IX + 2 H+
Class: Ligases > Forming nitrogen—metal bonds > Forming coordination complexes
Synonyms: ABAR, ABAR/CHLH, BchD, BchH, BchI, BchID, chelatase H, chelatase H subunit, ChlH, ChlHID, CHLI, CHLI protein, H subunit of Mg-chelatase, magnesium chelatase, magnesium-chelatase, magnesium-protoporphyrin chelatase, magnesium-protoporphyrin IX chelatase, Mg chelatase, Mg-chelatase, Mg-chelatase H, Mg-protoporphyrin IX magnesio-lyase, Oil Yellow1, Oy1, protoporphyrin IX magnesium-chelatase, protoporphyrin IX Mg-chelatase, XanF, Xantha-f, ZmChlI
BRENDA pathways: chlorophyll metabolism; oxidative phosphorylation
KEGG pathways: Biosynthesis of secondary metabolites; Porphyrin metabolism; Purine metabolism
MetaCyc pathways: 3,8-divinyl-chlorophyllide a biosynthesis I (aerobic, light-dependent); 3,8-divinyl-chlorophyllide a biosynthesis II (anaerobic); 3,8-divinyl-chlorophyllide a biosynthesis III (aerobic, light independent); ATP biosynthesis

Protein:
- Arabidopsis thaliana, Cereibacter sphaeroides, Cucumis sativus, Hordeum vulgare, Pisum sativum, Rhodobacter capsulatus, Synechocystis sp., Prosthecochloris vibrioformis, Chlamydomonas reinhardtii, Zea mays, Nicotiana tabacum, Gossypium hirsutum, Thermosynechococcus vestitus, Synechocystis sp. PCC 6803, Glycine max, Chlamydomonas reinhardtii CC124 [Walker 1997, Fodje 2001, Gorchein 1997, Reid 2002, Yaronskaya 2002, Petersen 1998, Karger 2001, Jensen 2000, Willows 1998, Rissler 2002, Papenbrock 2000a, Willows 1996, Lake 2004, Willows 2004, Lake 2003, Olsson 2004, Sirijovski 2006, Jaschke 2007, Viney 2007, Ikegami 2007, Sawers 2006a, Hedtke 2007, Sirijovski 2008, Sawicki 2008, Stephenson 2008]
- further papers [Tuttle 2008, Adhikari 2009, Wu 2009, Davison 2011, Jaschke 2011, Adhikari 2011, Adams 2014a, Qian 2012, Lundqvist 2013, Adams 2013, Du 2012, Adams 2014b, Adams 2016, Campbell 2015, Chen 2015, Braumann 2014, Chekunova 2014]
- PCC6803; Synechocystis sp. [Shepherd 2005, Reid 2004]
- Sumter var; Cucumis sativus [Walker 1991]
- barley; Hordeum vulgare [Hansson 2002]
- cucumber, var Beit Alpha; Cucumis sativus [Fuesler 1981]
- cultivar Svalöfs Bonus; Hordeum vulgare [Mueller 2014]
- cultivar Zhonghua11; Oryza sativa [Luo 2018, Ruan 2017]
- ecotype Col-0; Arabidopsis thaliana [Shang 2010, Tomiyama 2014a, Tomiyama 2014b]
- ecotype Columbia; Arabidopsis thaliana [Tsuzuki 2011]
- pea; var Bolero; var Spring; Pisum sativum [Walker 1991]
- soybean; Glycine max [Nakayama 1998]
- soybean; var Resnik; Glycine max [Nakayama 1995]
- subspecies Oryza sativa japonica, cultivar Nipponbare; Oryza sativa [Mueller 2014]
- subunit isoforms ChlI1 and ChlI2; Arabidopsis thaliana [Kobayashi 2008]
- tobacco; Nicotiana tabacum [Papenbrock 1999, Grafe 1999, Papenbrock 2000a]
- tobacco; var Samsun NN; Nicotiana tabacum [Papenbrock 2000b]
- bchH (P26162) (SG1001 strain); Rhodobacter capsulatus SB1003 [Willows 2003]
- bchH (P26162) (bchH (P26162): BchH-deficient strain ZY6; bchH (P26162): SG1001 strain); Rhodobacter capsulatus [Willows 2003]
- bchH (P26162) (magnesium chelatase subunit H); Rhodobacter capsulatus [Sawicki 2010]
- bchH-1 (Q8KB39), bchH2 (Q93SV6), bchH3 (Q93SV9) (bchH-1 (Q8KB39): isoform BchH1; bchH2 (Q93SV6): isoform BchH2; bchH3 (Q93SV9): isoform BchH3); Chlorobaculum tepidum [Johnson 2008]
- bchI (P26239); Rhodobacter capsulatus [Lundqvist 2010]
- CHLD (O22437); Pisum sativum [Luo 1999]
- CHLD (O24133) (tobacco); Nicotiana tabacum [Papenbrock 1997]
- CHLD (Q6ATS0); Oryza sativa Japonica Group [Liang 2021]
- CHLH (B8ANF1); Oryza sativa Indica Group [Liang 2021]
- chlH (P73020); Synechocystis sp. PCC 6803 [Adams 2020]
- chlH (Q8DM52); Thermosynechococcus vestitus, Thermosynechococcus vestitus NIES-2133 [Adams 2020]
- CHLH1 (E2D957) (cultivar Hongdeng); Prunus avium [Ren 2011]
- chlI (P51634); Synechocystis sp. [Walker 1997]
- chlI (P51634), chlD (P72772) (P51634: magnesium-chelatase subunit ChlI, P72772: magnesium-chelatase subunit ChlD); Synechocystis sp. PCC 6803 [Farmer 2019]
- CHLI (P93162) (magnesium-chelatase subunit ChlI); Glycine max [Zhang 2018]
- ChlI (Q4FE78) (magnesium chelatase subunit I precursor); Zea mays [Sawers 2006b]
- CHLI (Q94FT3) (in wild-type cells, a shift from dark to light results in a transient reduction in heme levels, while the levels of Mg-protoporphyrin IX, its methyl ester, and protoporphyrin IX increase. Hemin feeding to cultures in the dark activates HSP70A); Chlamydomonas reinhardtii [von Gromoff 2008]
- CHLRE_07g325500v5 (A8I7P5); Chlamydomonas reinhardtii, Chlamydomonas reinhardtii CC124 [Mueller 2014]
- LOC101244176 (A0A3Q7G0W1); Solanum lycopersicum [Li 2022]
- Xantha-f (Q94C01) (cultivar 'Svalöfs Bonus'); Hordeum vulgare [Mueller 2009]

Reaction and mechanism:
- ATP + protoporphyrin IX + Mg2+ + H2O = ADP + phosphate + Mg-protoporphyrin IX + 2 H+ (complex three-subunit enzyme); Pisum sativum, Cucumis sativus, Cereibacter sphaeroides, Arabidopsis thaliana, Rhodobacter capsulatus, Synechocystis sp., Glycine max, Nicotiana tabacum [Walker 1991, Walker 1997, Fodje 2001, Nakayama 1995, Grafe 1999, Willows 2003, Karger 2001, Papenbrock 2000a, Papenbrock 2000b]
- ATP + protoporphyrin IX + Mg2+ + H2O = ADP + phosphate + Mg-protoporphyrin IX + 2 H+ (linear reaction for at least 60 min under standard incubation); Pisum sativum [Walker 1991]
- ATP + protoporphyrin IX + Mg2+ + H2O = ADP + phosphate + Mg-protoporphyrin IX + 2 H+ (subunits H, I and D from bchH, bchI and bchD genes combine to form the enzyme complex, the complex is active only when the three proteins are present); Cereibacter sphaeroides, Arabidopsis thaliana, Rhodobacter capsulatus, Prosthecochloris vibrioformis, Nicotiana tabacum [Walker 1997, Petersen 1998, Willows 1998, Rissler 2002, Papenbrock 1997]
- ATP + protoporphyrin IX + Mg2+ + H2O = ADP + phosphate + Mg-protoporphyrin IX + 2 H+ (this is the first committed step of chlorophyll biosynthesis and is a branchpoint of two major routes in the tetrapyrrole pathway); Pisum sativum, Cucumis sativus, Cereibacter sphaeroides, Hordeum vulgare, Arabidopsis thaliana, Rhodobacter capsulatus, Synechocystis sp., Glycine max, Prosthecochloris vibrioformis, Nicotiana tabacum [Walker 1991, Walker 1997, Nakayama 1995, Gorchein 1997, Reid 2002, Hansson 2002, Yaronskaya 2002, Petersen 1998, Karger 2001, Jensen 2000, Willows 1998, Fuesler 1981, Papenbrock 2000a, Luo 1999, Willows 1996]

Natural substrates and products:
- BchH is the rate-limiting component of Mg chelatase in cell extracts, and its slective inactivation during adaption to aerobic growth may account for the rapid inactivation of Mg chelatase in vivo when anaerobically growing cells are exposed to O2 in the light; Rhodobacter capsulatus, Rhodobacter capsulatus SB1003 [Willows 2003]
- mutant with a non-functional magnesium chelatase subunit D assembles a Zn-BChl photosystem; Cereibacter sphaeroides [Jaschke 2007]
- subunit isoform ChlI2 shows ATPase activity, but with lower Vmax and higher Km value than isoform ChlI1. Although it plays a limited role in chlorophyll biosynthesis, it certainly contributes to the assembly of the Mg-chelatase complex; Arabidopsis thaliana [Kobayashi 2008]
- the pattern of changes in RNA transcript levels of the magnesium chelatase genes, chlH, chlD and chlI of Chlamydomonas reinhardtii grown under synchronous culture conditions in light/dark cycles are similar. Light is involved in regulation; Chlamydomonas reinhardtii [Lake 2003]
- using a surface plasmon resonance system, it is shown that abscisic acid binds to CHLH, but not to the other Mg-chelatase components/subunits CHLI, CHLD (D subunit) and GUN4; Arabidopsis thaliana [Du 2012]
- ATP + deuteroporphyrin IX + Mg2+ + H2O -> ADP + phosphate + Mg-deuteroporphyrin IX + H+ (magnesium chelatase catalyzes the first committed step in chlorophyll biosynthesis); Synechocystis sp. [Viney 2007]
- ATP + protoporphyrin IX + Mg2+ + H2O -> ADP + phosphate + Mg-protoporphyrin IX + 2 H+; Arabidopsis thaliana, Oryza sativa, Thermosynechococcus vestitus, Synechocystis sp. PCC 6803, Glycine max, Hordeum vulgare, Chlamydomonas reinhardtii, Chlamydomonas reinhardtii CC124, Oryza sativa Japonica Group, Thermosynechococcus vestitus NIES-2133 [Tomiyama 2014a, Luo 2018, Adams 2014b, Adams 2016, Campbell 2015, Ruan 2017, Tomiyama 2014b, Chen 2015, Braumann 2014, Mueller 2014, Chekunova 2014, Farmer 2019, Zhang 2018, Liang 2021, Adams 2020]
- ATP + protoporphyrin IX + Mg2+ + H2O -> ADP + phosphate + Mg-protoporphyrin IX + H+; Pisum sativum, Cucumis sativus, Hordeum vulgare, Arabidopsis thaliana, Rhodobacter capsulatus, Synechocystis sp., Glycine max, Nicotiana tabacum, Rhodobacter capsulatus SB1003 [Walker 1991, Walker 1997, Fodje 2001, Nakayama 1995, Gorchein 1997, Reid 2002, Papenbrock 1999, Grafe 1999, Hansson 2002, Willows 2003, Jensen 2000, Willows 1998, Nakayama 1998, Rissler 2002, Luo 1999, Papenbrock 2000b, Papenbrock 1997]
- ATP + protoporphyrin IX + Mg2+ + H2O -> ADP + phosphate + Mg-protoporphyrin IX + H+ (insertion of magnesium into protoporphyrin IX by magnesium chelatase is a key step in the chlorophyll biosynthetic pathway); Arabidopsis thaliana [Ikegami 2007]
- ATP + protoporphyrin IX + Mg2+ + H2O -> ADP + phosphate + Mg-protoporphyrin IX + H+ (magnesium chelatase H subunit markedly enhances magnesium protoporphyrin methyltransferase catalysis by accelerating the formation and breakdown of the catalytic intermediate, providing a kinetic link between the first two reactions of chlorophyll biosynthesis with the signalling molecule magnesium protoporphyrin as the common factor); Synechocystis sp. [Shepherd 2005]
- ATP + protoporphyrin IX + Mg2+ + H2O -> ADP + phosphate + Mg-protoporphyrin IX + H+ (the enzyme catalyzes the insertion of magnesium into protoporphyrin IX, the first unique step of the chlorophyll biosynthetic pathway); Hordeum vulgare [Olsson 2004]

Substrates and products:
- ABAR interacts with the transcription factors WRKY40, WRKY18, and WRKY60; Arabidopsis thaliana [Shang 2010]
- BchJ may serve as an Mg-protoporphyrin carrier between the BchH Mg-protoporphyrin and BchM; Rhodobacter capsulatus [Sawicki 2010]
- CHLH does not bind abscisic acid; Arabidopsis thaliana [Tsuzuki 2011]
- enzyme is composed of subunits BchI, BchD, BchH. The BchIBchD complex has intrinsic ATPase activity, and addition of BchH greatly increased ATPase activity. This is concentration-dependent and gives sigmoidal kinetics. ATPase activity is about 40fold higher than magnesium chelatase activity and continues despite cessation of magnesium chelation, implying secondary roles for ATP hydrolysis. Porphyrin binding is the rate limiting step in catalysis; Rhodobacter capsulatus [Sawicki 2008]
- ATP + deuteroporphyrin + Mg2+ + H2O -> ADP + phosphate + Mg-deuteroporphyrin + H+; Synechocystis sp. [Adams 2013]
- ATP + deuteroporphyrin IX + Mg2+ + H2O -> ADP + phosphate + Mg-deuteroporphyrin IX + H+; Synechocystis sp., Hordeum vulgare, Rhodobacter capsulatus [Karger 2001, Reid 2004, Mueller 2009, Lundqvist 2013]
- ATP + deuteroporphyrin IX + Mg2+ + H2O -> ADP + phosphate + Mg-deuteroporphyrin IX + H+ (ATP utilization by magnesium chelatase is solely connected to the I-subunit); Rhodobacter capsulatus [Sirijovski 2006]
- ATP + deuteroporphyrin IX + Mg2+ + H2O -> ADP + phosphate + Mg-deuteroporphyrin IX + H+ (MgATP2- binding occurs after the rate-determining step, nucleotide binding acts to clamp the chelatase in a product complex); Synechocystis sp. [Viney 2007]
- ATP + protoporphyrin IX + Mg2+ + H2O -> ADP + phosphate + Mg-protoporphyrin IX + 2 H+; Solanum lycopersicum [Li 2022]
- ATP + protoporphyrin IX + Mg2+ + H2O -> ADP + phosphate + Mg-protoporphyrin IX + H+; Cereibacter sphaeroides, Synechocystis sp., Rhodobacter capsulatus, Chlorobaculum tepidum, Pisum sativum, Arabidopsis thaliana, Prunus avium, Thermosynechococcus vestitus [Walker 1997, Shepherd 2005, Willows 2004, Johnson 2008, Sawicki 2008, Adhikari 2009, Sawicki 2010, Davison 2011, Jaschke 2011, Tsuzuki 2011, Shang 2010, Adhikari 2011, Ren 2011, Adams 2014a]
- ATP + protoporphyrin IX + Mg2+ + H2O -> ADP + phosphate + Mg-protoporphyrin IX + H+ (Mg chelatase is a multi-subunit enzyme that catalyses the first committed step of chlorophyll biosynthesis. The Mg chelatase reaction product, Mg-protoporphyrin IX plays an essential role in nuclear-plastid interactions); Zea mays [Sawers 2006a]
- ATP + protoporphyrin IX + Mg2+ + H2O -> ADP + phosphate + Mg-protoporphyrin IX + H+ (omission of any of the substrates results in complete loss of activity. Optimum concentration of Mg2+ is lower for intact than broken and reconstituted chloroplasts); Pisum sativum [Walker 1991]
- ATP + protoporphyrin IX + Mg2+ + H2O -> ADP + phosphate + Mg-protoporphyrin IX + H+ (optimum activity at 11.5 mM Mg2+); Cereibacter sphaeroides, Rhodobacter capsulatus [Gorchein 1997]

Cofactors:
- ATP; Arabidopsis thaliana, Oryza sativa, Thermosynechococcus vestitus, Synechocystis sp. PCC 6803, Glycine max, Hordeum vulgare, Chlamydomonas reinhardtii [Tomiyama 2014a, Luo 2018, Adams 2014b, Adams 2016, Campbell 2015, Ruan 2017, Tomiyama 2014b, Chen 2015, Braumann 2014, Mueller 2014, Chekunova 2014]

Metals and ions:
- Mg2+ (K0.5 value 8.6 mM); Chlorobaculum tepidum [Johnson 2008]
- Mg2+ (K0.5 value 9.1 mM); Chlorobaculum tepidum [Johnson 2008]
- Mg2+ (required); Pisum sativum, Cucumis sativus, Nicotiana tabacum, Rhodobacter capsulatus, Synechocystis sp., Cereibacter sphaeroides, Arabidopsis thaliana, Prunus avium, Thermosynechococcus vestitus [Walker 1991, Grafe 1999, Sawicki 2010, Davison 2011, Jaschke 2011, Tsuzuki 2011, Shang 2010, Adhikari 2011, Ren 2011, Adams 2014b]
- Mg2+ (the magnesium-rich form of the chelatase is a more effective catalyst of the chelation reaction. Magnesium activation of the chelatase increases V, as well as the specificity constant for the reaction of MgATP2-); Synechocystis sp. [Reid 2004]

References:
[Walker 1991] Walker, C.J.; Weinstein, J.D. In vitro assay of the chlorophyll biosynthetic enzyme Mg-chelatase: resolution of the activity into soluble and membrane-bound fractions (1991), Proc. Natl. Acad. Sci. USA, 88, 5789-5793.
[Walker 1997] Walker, C.J.; Willows, R.D. Mechanism and regulation of Mg-chelatase (1997), Biochem. J., 327, 321-333.
[Fodje 2001] Fodje, M.N.; Hansson, A.; Hansson, M.; Olsen, J.G.; Gough, S.; Willows, R.D.; Al-Karadaghi, S. Interplay between an AAA module and an integrin I domain may regulate the function of magnesium chelatase (2001), J. Mol. Biol., 311, 111-122.
[Nakayama 1995] Nakayama, M.; Masuda, T.; Sato, N.; Yamagata, H.; Bowler, C.; Ohta, H.; Shioi, Y.; Takamiya, K. Cloning, subcellular localization and expression of CHL1, a subunit of magnesium-chelatase in soybean (1995), Biochem. Biophys. Res. Commun., 215, 422-428.
[Gorchein 1997] Gorchein, A. Cell-free activity of magnesium chelatase in Rhodobacter spheroides and Rhodobacter capsulatus (1997), Biochem. Soc. Trans., 25, 82S.
[Reid 2002] Reid, J.D.; Hunter, C.N. Current understanding of the function of magnesium chelatase (2002), Biochem. Soc. Trans., 30, 643-645.
[Papenbrock 1999] Papenbrock, J.; Mock, H.P.; Kruse, E.; Grimm, B. Expression studies in tetrapyrrole biosynthesis: inverse maxima of magnesium chelatase and ferrochelatase activity during cyclic photoperiods (1999), Planta, 208, 264-273.
[Grafe 1999] Grafe, S.; Saluz, H.P.; Grimm, B.; Hanel, F. Mg-chelatase of tobacco: the role of the subunit CHL D in the chelation step of protoporphyrin IX (1999), Proc. Natl. Acad. Sci. USA, 96, 1941-1946.
[Hansson 2002] Hansson, A.; Willows, R.D.; Roberts, T.H.; Hansson, M. Three semidominant barley mutants with single amino acid substitutions in the smallest magnesium chelatase subunit form defective AAA+ hexamers (2002), Proc. Natl. Acad. Sci. USA, 99, 13944-13949.
[Willows 2003] Willows, R.D.; Lake, V.; Roberts, T.H.; Beale, S.I. Inactivation of Mg chelatase during transition from anaerobic to aerobic growth in Rhodobacter capsulatus (2003), J. Bacteriol., 185, 3249-3258.
[Yaronskaya 2002] Yaronskaya, E.B.; Rassadina, V.V.; Averina, N.G. Regulation of magnesium chelatase activity during excessive accumulation of porphyrins in green barley leaves (2002), Russ. J. Plant Physiol., 49, 771-775.
[Petersen 1998] Petersen, B.L.; Jensen, P.E.; Gibson, L.C.D.; Stummann, B.M.; Hunter, C.N.; Henningsen, K.W. Reconstitution of an active magnesium chelatase enzyme complex from the bchI, -D, and -H gene products of the green sulfur bacterium Chlorobium vibrioforme expressed in Escherichia coli (1998), J. Bacteriol., 180, 699-704.
[Karger 2001] Karger, G.A.; Reid, J.D.; Hunter, C.N. Characterization of the binding of deuteroporphyrin IX to the magnesium chelatase H subunit and spectroscopic properties of the complex (2001), Biochemistry, 40, 9291-9299.
[Jensen 2000] Jensen, P.E.; Reid, J.D.; Hunter, C.N. Modification of cysteine residues in the ChlI and ChlH subunits of magnesium chelatase results in enzyme inactivation (2000), Biochem. J., 352, 435-441.
[Willows 1998] Willows, R.D.; Beale, S.I. Heterologous expression of the Rhodobacter capsulatus BchI, -D, and -H genes that encode magnesium chelatase subunits and characterization of the reconstituted enzyme (1998), J. Biol. Chem., 273, 34206-34213.
[Fuesler 1981] Fuesler, T.P.; Wright, L.A., Jr.; Castelfranco, P.A. Properties of magnesium chelatase in greening etioplasts. Metal ion specificity and effect of substrate concentrations (1981), Plant Physiol., 67, 246-249.
[Nakayama 1998] Nakayama, M.; Masuda, T.; Bando, T.; Yamagata, H.; Ohta, H.; Takamiya, K. Cloning and expression of the soybean chlH gene encoding a subunit of Mg-chelatase and localization of the Mg2+ concentration-dependent ChlH protein within the chloroplast (1998), Plant Cell Physiol., 39, 275-284.
[Rissler 2002] Rissler, H.M.; Collakova, E.; DellaPenna, D.; Whelan, J.; Pogson, B.J. Chlorophyll biosynthesis. Expression of a second Chl I gene of magnesium chelatase in Arabidopsis supports only limited chlorophyll synthesis (2002), Plant Physiol., 128, 770-779.
[Papenbrock 2000a] Papenbrock, J.; Mock, H.P.; Tanaka, R.; Kruse, E.; Grimm, B. Role of magnesium chelatase activity in the early steps of the tetrapyrrole biosynthetic pathway (2000), Plant Physiol., 122, 1161-1169.
[Luo 1999] Luo, M.; Weinstein, J.D.; Walker, C.J. Magnesium chelatase subunit D from pea: characterization of the cDNA, heterologous expression of an enzymatically active protein and immunoassay of the native protein (1999), Plant Mol. Biol., 41, 721-731.
[Papenbrock 2000b] Papenbrock, J.; Pfundel, E.; Mock, H.P.; Grimm, B. Decreased and increased expression of the subunit CHL I diminishes Mg chelatase activity and reduces chlorophyll synthesis in transgenic tobacco plants (2000), Plant J., 22, 155-164.
[Papenbrock 1997] Papenbrock, J.; Grafe, S.; Kruse, E.; Hanel, F.; Grimm, B. Mg-chelatase of tobacco: identification of a Chl D cDNA sequence encoding a third subunit, analysis of the interaction of the three subunits with the yeast two-hybrid system, and reconstitution of the enzyme activity by co-expression of recombinant CHL D, CHL H and CHL I (1997), Plant J., 12, 981-990.
[Willows 1996] Willows, R.D.; Gibson, L.C.; Kanangara, C.G.; Hunter, C.N.; von Wettstein, D. Three separate proteins constitute the magnesium chelatase of Rhodobacter sphaeroides (1996), Eur. J. Biochem., 235, 438-443.
[Lake 2004] Lake, V.; Olsson, U.; Willows, R.D.; Hansson, M. ATPase activity of magnesium chelatase subunit I is required to maintain subunit D in vivo (2004), Eur. J. Biochem., 271, 2182-2188.
[Shepherd 2005] Shepherd, M.; McLean, S.; Hunter, C.N. Kinetic basis for linking the first two enzymes of chlorophyll biosynthesis (2005), FEBS J., 272, 4532-4539.
[Reid 2004] Reid, J.D.; Hunter, C.N. Magnesium-dependent ATPase activity and cooperativity of magnesium chelatase from Synechocystis sp. PCC6803 (2004), J. Biol. Chem., 279, 26893-26899.
[Willows 2004] Willows, R.D.; Hansson, A.; Birch, D.; Al-Karadaghi, S.; Hansson, M. EM single particle analysis of the ATP-dependent BchI complex of magnesium chelatase: an AAA+ hexamer (2004), J. Struct. Biol., 146, 227-233.
[Lake 2003] Lake, V.; Willows, R.D. Rapid extraction of RNA and analysis of transcript levels in Chlamydomonas reinhardtii using real-time RT-PCR: Magnesium chelatase chlH, chlD and chlI gene expression (2003), Photosynth. Res., 77, 69-76.
[Olsson 2004] Olsson, U.; Sirijovski, N.; Hansson, M. Characterization of eight barley xantha-f mutants deficient in magnesium chelatase (2004), Plant Physiol. Biochem., 42, 557-564.
[Sirijovski 2006] Sirijovski, N.; Olsson, U.; Lundqvist, J.; Al-Karadaghi, S.; Willows, R.D.; Hansson, M. ATPase activity associated with the magnesium chelatase H-subunit of the chlorophyll biosynthetic pathway is an artefact (2006), Biochem. J., 400, 477-484.
[Jaschke 2007] Jaschke, P.R.; Beatty, J.T. The photosystem of Rhodobacter sphaeroides assembles with zinc bacteriochlorophyll in a bchD (magnesium chelatase) mutant (2007), Biochemistry, 46, 12491-12500.
[Viney 2007] Viney, J.; Davison, P.A.; Hunter, C.N.; Reid, J.D. Direct measurement of metal-ion chelation in the active site of the AAA(+) ATPase magnesium chelatase (2007), Biochemistry, 46, 12788-12794.
[Ikegami 2007] Ikegami, A.; Yoshimura, N.; Motohashi, K.; Takahashi, S.; Romano, P.G.; Hisabori, T.; Takamiya, K.; Masuda, T. The CHLI1 subunit of Arabidopsis thaliana magnesium chelatase is a target protein of the chloroplast thioredoxin (2007), J. Biol. Chem., 282, 19282-19291.
[Sawers 2006a] Sawers, R.J.; Farmer, P.R.; Moffett, P.; Brutnell, T.P. In planta transient expression as a system for genetic and biochemical analyses of chlorophyll biosynthesis (2006), Plant Methods, 2, 15.
[Sawers 2006b] Sawers, R.J.; Viney, J.; Farmer, P.R.; Bussey, R.R.; Olsefski, G.; Anufrikova, K.; Hunter, C.N.; Brutnell, T.P. The maize Oil yellow1 (Oy1) gene encodes the I subunit of magnesium chelatase (2006), Plant Mol. Biol., 60, 95-106.
[Hedtke 2007] Hedtke, B.; Alawady, A.; Chen, S.; Boernke, F.; Grimm, B. HEMA RNAi silencing reveals a control mechanism of ALA biosynthesis on Mg chelatase and Fe chelatase (2007), Plant Mol. Biol., 64, 733-742.
[Johnson 2008] Johnson, E.T.; Schmidt-Dannert, C. Characterization of three homologs of the large subunit of the magnesium chelatase from Chlorobaculum tepidum and interaction with the magnesium protoporphyrin IX methyltransferase (2008), J. Biol. Chem., 283, 27776-27784.
[Sirijovski 2008] Sirijovski, N.; Lundqvist, J.; Rosenbaeck, M.; Elmlund, H.; Al-Karadaghi, S.; Willows, R.D.; Hansson, M. Substrate-binding model of the chlorophyll biosynthetic magnesium chelatase BchH subunit (2008), J. Biol. Chem., 283, 11652-11660.
[Sawicki 2008] Sawicki, A.; Willows, R.D. Kinetic analyses of the magnesium chelatase provide insights into the mechanism, structure, and formation of the complex (2008), J. Biol. Chem., 283, 31294-31302.
[Kobayashi 2008] Kobayashi, K.; Mochizuki, N.; Yoshimura, N.; Motohashi, K.; Hisabori, T.; Masuda, T. Functional analysis of Arabidopsis thaliana isoforms of the Mg-chelatase CHLI subunit (2008), Photochem. Photobiol. Sci., 7, 1188-1195.
[Stephenson 2008] Stephenson, P.G.; Terry, M.J. Light signalling pathways regulating the Mg-chelatase branchpoint of chlorophyll synthesis during de-etiolation in Arabidopsis thaliana (2008), Photochem. Photobiol. Sci., 7, 1243-1252.
[von Gromoff 2008] von Gromoff, E.D.; Alawady, A.; Meinecke, L.; Grimm, B.; Beck, C.F. Heme, a plastid-derived regulator of nuclear gene expression in Chlamydomonas (2008), Plant Cell, 20, 552-567.
[Tuttle 2008] Tuttle, J.R.; Idris, A.M.; Brown, J.K.; Haigler, C.H.; Robertson, D. Geminivirus-mediated gene silencing from Cotton leaf crumple virus is enhanced by low temperature in cotton (2008), Plant Physiol., 148, 41-50.
[Adhikari 2009] Adhikari, N.D.; Orler, R.; Chory, J.; Froehlich, J.E.; Larkin, R.M. Porphyrins promote the association of GENOMES UNCOUPLED 4 and a Mg-chelatase subunit with chloroplast membranes (2009), J. Biol. Chem., 284, 24783-24796.
[Mueller 2009] Mueller, A.H.; Hansson, M. The barley magnesium chelatase 150-kd subunit is not an abscisic acid receptor (2009), Plant Physiol., 150, 157-166.
[Wu 2009] Wu, F.Q.; Xin, Q.; Cao, Z.; Liu, Z.Q.; Du, S.Y.; Mei, C.; Zhao, C.X.; Wang, X.F.; Shang, Y.; Jiang, T.; Zhang, X.F.; Yan, L.; Zhao, R.; Cui, Z.N.; Liu, R.; Sun, H.L.; Yang, X.L.; Su, Z.; Zhang, D.P. The magnesium-chelatase H subunit binds abscisic acid and functions in abscisic acid signaling: new evidence in Arabidopsis (2009), Plant Physiol., 150, 1940-1954.
[Lundqvist 2010] Lundqvist, J.; Elmlund, H.; Wulff, R.P.; Berglund, L.; Elmlund, D.; Emanuelsson, C.; Hebert, H.; Willows, R.D.; Hansson, M.; Lindahl, M.; Al-Karadaghi, S. ATP-induced conformational dynamics in the AAA+ motor unit of magnesium chelatase (2010), Structure, 18, 354-365.
[Sawicki 2010] Sawicki, A.; Willows, R.D. BchJ and BchM interact in a 1: 1 ratio with the magnesium chelatase BchH subunit of Rhodobacter capsulatus (2010), FEBS J., 277, 4709-4721.
[Davison 2011] Davison, P.A.; Hunter, C.N. Abolition of magnesium chelatase activity by the gun5 mutation and reversal by Gun4 (2011), FEBS Lett., 585, 183-186.
[Jaschke 2011] Jaschke, P.R.; Hardjasa, A.; Digby, E.L.; Hunter, C.N.; Beatty, J.T. A bchD (magnesium chelatase) mutant of Rhodobacter sphaeroides synthesizes zinc bacteriochlorophyll through novel zinc-containing intermediates (2011), J. Biol. Chem., 286, 20313-20322.
[Tsuzuki 2011] Tsuzuki, T.; Takahashi, K.; Inoue, S.; Okigaki, Y.; Tomiyama, M.; Hossain, M.; Shimazaki, K.; Murata, Y.; Kinoshita, T. Mg-chelatase H subunit affects ABA signaling in stomatal guard cells, but is not an ABA receptor in Arabidopsis thaliana (2011), J. Plant Res., 124, 527-538.
[Shang 2010] Shang, Y.; Yan, L.; Liu, Z.Q.; Cao, Z.; Mei, C.; Xin, Q.; Wu, F.Q.; Wang, X.F.; Du, S.Y.; Jiang, T.; Zhang, X.F.; Zhao, R.; Sun, H.L.; Liu, R.; Yu, Y.T.; Zhang, D.P. The Mg-chelatase H subunit of Arabidopsis antagonizes a group of WRKY transcription repressors to relieve ABA-responsive genes of inhibition (2010), Plant Cell, 22, 1909-1935.
[Adhikari 2011] Adhikari, N.D.; Froehlich, J.E.; Strand, D.D.; Buck, S.M.; Kramer, D.M.; Larkin, R.M. GUN4-porphyrin complexes bind the ChlH/GUN5 subunit of Mg-chelatase and promote chlorophyll biosynthesis in Arabidopsis (2011), Plant Cell, 23, 1449-1467.
[Ren 2011] Ren, J.; Sun, L.; Wang, C.; Zhao, S.; Leng, P. Expression analysis of the cDNA for magnesium chelatase H subunit (CHLH) during sweet cherry fruit ripening and under stress conditions (2011), Plant Growth Regul., 63, 301-307.
[Adams 2014a] Adams, N.B.; Marklew, C.J.; Brindley, A.A.; Hunter, C.N.; Reid, J.D. Characterization of the magnesium chelatase from Thermosynechococcus elongatus (2014), Biochem. J., 457, 163-170.
[Qian 2012] Qian, P.; Marklew, C.J.; Viney, J.; Davison, P.A.; Brindley, A.A.; Soederberg, C.; Al-Karadaghi, S.; Bullough, P.A.; Grossmann, J.G.; Hunter, C.N. Structure of the cyanobacterial Magnesium Chelatase H subunit determined by single particle reconstruction and small-angle X-ray scattering (2012), J. Biol. Chem., 287, 4946-4956.
[Lundqvist 2013] Lundqvist, J.; Braumann, I.; Kurowska, M.; Mueller, A.H.; Hansson, M. Catalytic turnover triggers exchange of subunits of the magnesium chelatase AAA+ motor unit (2013), J. Biol. Chem., 288, 24012-24019.
[Adams 2013] Adams, N.B.; Reid, J.D. The allosteric role of the AAA+ domain of ChlD protein from the magnesium chelatase of synechocystis species PCC 6803 (2013), J. Biol. Chem., 288, 28727-28732.
[Du 2012] Du, S.Y.; Zhang, X.F.; Lu, Z.; Xin, Q.; Wu, Z.; Jiang, T.; Lu, Y.; Wang, X.F.; Zhang, D.P. Roles of the different components of magnesium chelatase in abscisic acid signal transduction (2012), Plant Mol. Biol., 80, 519-537.
[Tomiyama 2014a] Tomiyama, M.; Inoue, S.; Tsuzuki, T.; Soda, M.; Morimoto, S.; Okigaki, Y.; Ohishi, T.; Mochizuki, N.; Takahashi, K.; Kinoshita, T. Mg-chelatase I subunit 1 and Mg-protoporphyrin IX methyltransferase affect the stomatal aperture in Arabidopsis thaliana (2014), J. Plant Res., 127, 553-563.
[Luo 2018] Luo, S.; Luo, T.; Liu, Y.; Li, Z.; Fan, S.; Wu, C. N-terminus plus linker domain of Mg-chelatase D subunit is essential for Mg-chelatase activity in Oryza sativa (2018), Biochem. Biophys. Res. Commun., 497, 749-755 .
[Adams 2014b] Adams, N.B.; Marklew, C.J.; Qian, P.; Brindley, A.A.; Davison, P.A.; Bullough, P.A.; Hunter, C.N. Structural and functional consequences of removing the N-terminal domain from the magnesium chelatase ChlH subunit of Thermosynechococcus elongatus (2014), Biochem. J., 464, 315-322 .
[Adams 2016] Adams, N.B.; Brindley, A.A.; Hunter, C.N.; Reid, J.D. The catalytic power of magnesium chelatase a benchmark for the AAA+ ATPases (2016), FEBS Lett., 590, 1687-1693 .
[Campbell 2015] Campbell, B.; Mani, D.; Curtin, S.; Slattery, R.; Michno, J.; Ort, D.; Schaus, P.; Palmer, R.; Orf, J.; Stupar, R. Identical substitutions in magnesium chelatase paralogs result in chlorophyll-deficient soybean mutants (2015), G3 (Bethesda), 5, 123-131 .
[Ruan 2017] Ruan, B.; Gao, Z.; Zhao, J.; Zhang, B.; Zhang, A.; Hong, K.; Yang, S.; Jiang, H.; Liu, C.; Chen, G.; Peng, Y.; Dong, G.; Guo, L.; Xu, Z.; Qian, Q. The rice YGL gene encoding an Mg2+-chelatase ChlD subunit is affected by temperature for chlorophyll biosynthesis (2017), J. Plant Biol., 60, 314-321 .
[Tomiyama 2014b] Tomiyama, M.; Inoue, S.; Tsuzuki, T.; Soda, M.; Morimoto, S.; Okigaki, Y.; Ohishi, T.; Mochizuki, N.; Takahashi, K.; Kinoshita, T. Mg-chelatase I subunit 1 and Mg-protoporphyrin IX methyltransferase affect the stomatal aperture in Arabidopsis thaliana (2014), J. Plant Res., 127, 553-563 .
[Chen 2015] Chen, X.; Pu, H.; Fang, Y.; Wang, X.; Zhao, S.; Lin, Y.; Zhang, M.; Dai, H.E.; Gong, W.; Liu, L. Crystal structure of the catalytic subunit of magnesium chelatase (2015), Nat. Plants, 1, 15125 .
[Braumann 2014] Braumann, I.; Stein, N.; Hansson, M. Reduced chlorophyll biosynthesis in heterozygous barley magnesium chelatase mutants (2014), Plant Physiol. Biochem., 78, 10-14 .
[Mueller 2014] Mueller, A.H.; Sawicki, A.; Zhou, S.; Tabrizi, S.T.; Luo, M.; Hansson, M.; Willows, R.D. Inducing the oxidative stress response in Escherichia coli improves the quality of a recombinant protein magnesium chelatase ChlH (2014), Protein Expr. Purif., 101, 61-67 .
[Chekunova 2014] Chekunova, E.; Yaronskaya, E.; Yartseva, N.; Averina, N. New factors regulating magnesium chelatase in the green alga Chlamydomonas reinhardtii (2014), Russ. J. Plant Physiol., 61, 169-177 .
[Farmer 2019] Farmer, D.A.; Brindley, A.A.; Hitchcock, A.; Jackson, P.J.; Johnson, B.; Dickman, M.J.; Hunter, C.N.; Reid, J.D.; Adams, N.B.P. The ChlD subunit links the motor and porphyrin binding subunits of magnesium chelatase (2019), Biochem. J., 476, 1875-1887.
[Zhang 2018] Zhang, D.; Chang, E.; Yu, X.; Chen, Y.; Yang, Q.; Cao, Y.; Li, X.; Wang, Y.; Fu, A.; Xu, M. Molecular characterization of magnesium chelatase in soybean [Glycine max (L.) Merr.] (2018), Front. Plant Sci., 9, 720.
[Liang 2021] Liang, Y.; Wang, J.; Zeng, F.; Wang, Q.; Zhu, L.; Li, H.; Guo, N.; Chen, H. Photorespiration regulates carbon-nitrogen metabolism by magnesium chelatase D subunit in rice (2021), J. Agric. Food Chem., 69, 112-125.
[Adams 2020] Adams, N.B.P.; Bisson, C.; Brindley, A.A.; Farmer, D.A.; Davison, P.A.; Reid, J.D.; Hunter, C.N. The active site of magnesium chelatase (2020), Nat. Plants, 6, 1491-1502.
[Li 2022] Li, Y.; Wang, X.; Zhang, Q.; Shen, Y.; Wang, J.; Qi, S.; Zhao, P.; Muhammad, T.; Islam, M.M.; Zhan, X.; Liang, Y. A mutation in SlCHLH encoding a magnesium chelatase H subunit is involved in the formation of yellow stigma in tomato (Solanum lycopersicum L.) (2022), Plant Sci., 325, 111466.